L-arginine degradation via ADI pathway in Streptococcus agalactiae serotype III (strain NEM316)

Class: Amino-acid degradation

Sub-pathway: carbamoyl phosphate from L-arginine
Step 1 of 2: Arginine deiminase, gene arcA (gbs2122), UniProt Q8E2K0, EC 3.5.3.6
  L-arginine + H2O = L-citrulline + NH4(+) [RHEA:19597]
  Location: Cytoplasm
  Evidence for the pathway: by sequence model
Step 2 of 2: Ornithine carbamoyltransferase 1, catabolic, gene arcB1 (gbs2085), UniProt P65603, EC 2.1.3.3
  carbamoyl phosphate + L-ornithine = L-citrulline + phosphate + H(+) [RHEA:19513]
  Location: Cytoplasm
Step 2 of 2: Ornithine carbamoyltransferase 2, catabolic, gene arcB2 (gbs2124), UniProt P65605, EC 2.1.3.3
  carbamoyl phosphate + L-ornithine = L-citrulline + phosphate + H(+) [RHEA:19513]
  Location: Cytoplasm
